Lyar (MGI:MGI:107470)
GO-CAM causal activity model. Organism: Mus musculus.

Other statements:
- Lyar (located in nucleolus (part of epiblast cell)) [direct assay: PMID 8491376]